# ModE3 - Ralstonia

Organism: Ralstonia
Source: RegPrecise 3
Regulator type: Transcription factor
Regulation mode: repressor (activator)
Genomes: Cupriavidus taiwanensis (6 genes); Ralstonia eutropha JMP134 (6 genes); Ralstonia metallidurans CH34 (6 genes); Ralstonia solanacearum GMI1000 (5 genes); Ralstonia eutropha H16 (6 genes); Ralstonia pickettii 12J (5 genes)
Most common sites: TCATGCAGCATCCGACATAA, TTATGTCGGATGCTGCATGA, TTATGTCTGCAAGAACATAA, TTATGTTCTTGCAGACATAA, TTATGTTTATCGAAACATAA, TTATGTTTCGATAAACATAA

Regulated gene orthologs, most conserved first:
- tupB (Tungstate ABC-type transporter, substrate-binding protein): 6 of 6 genomes (RALTA_A1003, Reut_A0931, Rmet_0895, RS03658, H16_A1019, Rpic_2244)
- modE3 (Molybdate-responsive transcriptional regulator ModE2): 6 of 6 genomes (RALTA_A1004, Reut_A0932, Rmet_0896, RS03657, H16_A1020, Rpic_2243)
- H16_A1022 (Putative ABC-type transporter, permease protein): 6 of 6 genomes (RALTA_A1006, Reut_A0934, Rmet_0898, RS03656, H16_A1022, Rpic_2242)
- H16_A1023 (Putative heme-binding protein): 6 of 6 genomes (RALTA_A1007, Reut_A0935, Rmet_0899, RS03655, H16_A1023, Rpic_2241)
- H16_A1024 (Conserved hypothetical protein, DUF924): 6 of 6 genomes (RALTA_A1008, Reut_A0936, Rmet_0900, RS03654, H16_A1024, Rpic_2240)
- H16_A1021 (Putative transmembrane protein): 4 of 6 genomes (RALTA_A1005, Reut_A0933, Rmet_0897, H16_A1021)

Biological process: Tungsten homeostasis
Effector: Tungsten
Regulator family: ModE
